Category: WD repeat neurobeachin
Organism: Homo sapiens
Source: UniProt family, family

Members (3):
1. NBEA, NBEAL1, NBEAL2